Reaction: Diphosphate + D-Fructose 6-phosphate <-> Phosphate + D-Fructose 1,6-bisphosphate (SABIO-RK) (part 2 of 2)

Sansevieria trifasciata: diphosphate---fructose-6-phosphate 1-phosphotransferase (EC 2.7.1.90). Source: The characteristics of pyrophosphate: D-fructose-6-phosphate 1-phosphotransferases from Sansevieria trifasciata leaves and Phaseolus coccineus stems (PMID 2825454).
  - forward direction; tissue leaf; cofactor Mg2+; rate law Michaelis-Menten; pH 7.4, 21 °C; concentration(Mg2+) 0.0005 M, concentration(Diphosphate) 0 to 0.002 M, concentration(D-Fructose 6-phosphate) 0.005 M, Km(Diphosphate) 3.2e-05 M
  - forward direction; tissue leaf; activated by Fructose 2,6-bisphosphate; cofactor Mg2+; rate law Michaelis-Menten; pH 7.4, 21 °C; concentration(Mg2+) 0.0005 M, concentration(Fructose 2,6-bisphosphate) 1e-06 M, concentration(Diphosphate) 0 to 0.002 M, concentration(D-Fructose 6-phosphate) 0.005 M, Km(Diphosphate) 0.00011 M
  - forward direction; tissue leaf; cofactor Mg2+; rate law Michaelis-Menten; pH 7.4, 21 °C; concentration(Diphosphate) 0.0005 M, Km(D-Fructose 6-phosphate) 0.0022 M, concentration(Mg2+) 0.0005 M, concentration(D-Fructose 6-phosphate) 0 to 0.005 M
  - forward direction; tissue leaf; activated by Fructose 2,6-bisphosphate; cofactor Mg2+; rate law Michaelis-Menten; pH 7.4, 21 °C; concentration(Mg2+) 0.0005 M, concentration(D-Fructose 6-phosphate) 0 to 0.005 M, concentration(Diphosphate) 0.0005 M, Km(D-Fructose 6-phosphate) 0.00037 M, concentration(Fructose 2,6-bisphosphate) 1e-06 M
  - reverse direction; tissue leaf; cofactor Mg2+; rate law Michaelis-Menten; pH 7.6; concentration(Mg2+) 0.005 M, Km(D-Fructose 1,6-bisphosphate) 0.00037 M, concentration(Phosphate) 0.001 M, concentration(D-Fructose 1,6-bisphosphate) 0 to 0.002 M
  - reverse direction; tissue leaf; activated by Fructose 2,6-bisphosphate; cofactor Mg2+; rate law Michaelis-Menten; pH 7.6; concentration(D-Fructose 1,6-bisphosphate) 0 to 0.002 M, Km(D-Fructose 1,6-bisphosphate) 0.00033 M, concentration(Mg2+) 0.005 M, concentration(Phosphate) 0.001 M, concentration(Fructose 2,6-bisphosphate) 1e-06 M
  - reverse direction; tissue leaf; cofactor Mg2+; rate law Michaelis-Menten; pH 7.6; concentration(Mg2+) 0.005 M, concentration(D-Fructose 1,6-bisphosphate) 0.0015 M, concentration(Phosphate) 0 to 0.0005 M, Km(Phosphate) 0.0002 M
  - reverse direction; tissue leaf; activated by Fructose 2,6-bisphosphate; cofactor Mg2+; rate law Michaelis-Menten; pH 7.6; concentration(D-Fructose 1,6-bisphosphate) 0.0015 M, concentration(Fructose 2,6-bisphosphate) 1e-06 M, concentration(Mg2+) 0.005 M, Km(Phosphate) 0.00034 M, concentration(Phosphate) 0 to 0.0005 M
  - forward direction; tissue leaf; activated by Fructose 2,6-bisphosphate; cofactor Mg2+; rate law Activation; pH 7.4, 21 °C; concentration(Fructose 2,6-bisphosphate) 0 to 1e-06 M, concentration(D-Fructose 6-phosphate) 0.005 M, Activation constant(Fructose 2,6-bisphosphate) 7e-09 M, concentration(Mg2+) 0.0005 M
Solanum tuberosum: diphosphate---fructose-6-phosphate 1-phosphotransferase (EC 2.7.1.90), PFP-ALPHA (P21342), PFP-BETA (P21343). Source: A kinetic study of pyrophosphate: fructose-6-phosphate phosphotransferase from potato tubers. Application to a microassay of fructose 2,6-bisphosphate (PMID 6297885).
  - forward direction; tissue tuber; rate law Hill Cooperativity; pH 8, 25 °C; concentration(D-Fructose 6-phosphate) 0.0006 to 0.01 M, Hill coefficient(D-Fructose 6-phosphate) 2.3, concentration(Diphosphate) 0.0025 M, S_half(D-Fructose 6-phosphate) 0.003 M
  - forward direction; tissue tuber; rate law Michaelis-Menten; pH 8, 25 °C; Km(Diphosphate) 1e-05 M, concentration(Diphosphate) 0 to 0.0025 M, concentration(D-Fructose 6-phosphate) 0.005 M
  - forward direction; tissue tuber; activated by Fructose 2,6-bisphosphate; rate law Hill Cooperativity; pH 8, 25 °C; Hill coefficient(Fructose 2,6-bisphosphate) 1.1 to 1.2, concentration(Diphosphate) 0.0025 M, concentration(D-Fructose 6-phosphate) 5e-05 M, concentration(Fructose 2,6-bisphosphate) 0 to 6e-06 M, S_half(Fructose 2,6-bisphosphate) 1.6e-08 M
  - forward direction; tissue tuber; activated by Fructose 2,6-bisphosphate; rate law Hill Cooperativity; pH 8, 25 °C; concentration(D-Fructose 6-phosphate) 0.00025 M, Hill coefficient(Fructose 2,6-bisphosphate) 1.1 to 1.2, S_half(Fructose 2,6-bisphosphate) 1.1e-08 M, concentration(Diphosphate) 0.0025 M, concentration(Fructose 2,6-bisphosphate) 0 to 6e-06 M
  - forward direction; tissue tuber; activated by Fructose 2,6-bisphosphate; rate law Hill Cooperativity; pH 8, 25 °C; Hill coefficient(Fructose 2,6-bisphosphate) 1.1 to 1.2, concentration(D-Fructose 6-phosphate) 0.001 M, concentration(Fructose 2,6-bisphosphate) 0 to 6e-06 M, concentration(Diphosphate) 0.0025 M, S_half(Fructose 2,6-bisphosphate) 5.5e-09 M
  - forward direction; tissue tuber; activated by Fructose 2,6-bisphosphate; rate law Hill Cooperativity; pH 8, 25 °C; concentration(D-Fructose 6-phosphate) 0.005 M, Hill coefficient(Fructose 2,6-bisphosphate) 1.1 to 1.2, concentration(Fructose 2,6-bisphosphate) 0 to 6e-06 M, S_half(Fructose 2,6-bisphosphate) 5.5e-09 M, concentration(Diphosphate) 0.0025 M
  - forward direction; tissue tuber; activated by Fructose 2,6-bisphosphate; rate law Hill Cooperativity; pH 8, 25 °C; Hill coefficient(Fructose 2,6-bisphosphate) 1.1 to 1.2, concentration(Diphosphate) 0.0025 M, concentration(Phosphate) 0.005 M, S_half(Fructose 2,6-bisphosphate) 2.2e-08 M, concentration(D-Fructose 6-phosphate) 0.001 M, concentration(Fructose 2,6-bisphosphate) 0 to 6e-06 M
  - reverse direction; tissue tuber; rate law Hill Cooperativity; pH 8, 25 °C; Hill coefficient(D-Fructose 1,6-bisphosphate) 1.5, concentration(D-Fructose 1,6-bisphosphate) 5e-06 to 0.0005 M, S_half(D-Fructose 1,6-bisphosphate) 9e-05 M, concentration(Phosphate) 0.005 M
  - reverse direction; tissue tuber; activated by Fructose 2,6-bisphosphate; rate law Michaelis-Menten; pH 8, 25 °C; Km(D-Fructose 1,6-bisphosphate) 1e-05 M, concentration(Fructose 2,6-bisphosphate) 7.5e-06 M, concentration(Phosphate) 0.005 M, concentration(D-Fructose 1,6-bisphosphate) 5e-06 to 0.0005 M
  - reverse direction; tissue tuber; rate law Substrate inhibition; pH 8, 25 °C; concentration(D-Fructose 1,6-bisphosphate) 1e-05 M, concentration(Phosphate) 0 to 0.005 M, Km(Phosphate) 0.0009 M
  - reverse direction; tissue tuber; rate law Michaelis-Menten; pH 8, 25 °C; Km(Phosphate) 0.0008 M, concentration(Phosphate) 0 to 0.005 M, concentration(D-Fructose 1,6-bisphosphate) 5e-05 M
  - reverse direction; tissue tuber; activated by Fructose 2,6-bisphosphate; rate law Michaelis-Menten; pH 8, 25 °C; Km(Phosphate) 0.0017 M, concentration(D-Fructose 1,6-bisphosphate) 1e-05 M, concentration(Phosphate) 0 to 0.005 M, concentration(Fructose 2,6-bisphosphate) 7.5e-06 M
  - reverse direction; tissue tuber; activated by Fructose 2,6-bisphosphate; rate law Michaelis-Menten; pH 8, 25 °C; concentration(Phosphate) 0 to 0.005 M, Km(Phosphate) 0.0017 M, concentration(D-Fructose 1,6-bisphosphate) 5e-05 M, concentration(Fructose 2,6-bisphosphate) 7.5e-06 M
  - reverse direction; tissue tuber; activated by Fructose 2,6-bisphosphate; rate law Michaelis-Menten; pH 8, 25 °C; Km(Fructose 2,6-bisphosphate) 1.5e-07 M, concentration(Phosphate) 0.005 M, concentration(D-Fructose 1,6-bisphosphate) 5e-05 M
  - reverse direction; tissue tuber; activated by Fructose 2,6-bisphosphate; rate law Activation; pH 8, 25 °C; concentration(Fructose 2,6-bisphosphate) 0 to 9e-06 M, concentration(Phosphate) 0.00025 M, concentration(D-Fructose 1,6-bisphosphate) 1e-05 M, Activation constant(Fructose 2,6-bisphosphate) 2.8e-08 M
  - reverse direction; tissue tuber; activated by Fructose 2,6-bisphosphate; rate law Activation; pH 8, 25 °C; concentration(Phosphate) 0.001 M, concentration(Fructose 2,6-bisphosphate) 0 to 9e-06 M, concentration(D-Fructose 1,6-bisphosphate) 1e-05 M, Activation constant(Fructose 2,6-bisphosphate) 5e-08 M
  - reverse direction; tissue tuber; activated by Fructose 2,6-bisphosphate; rate law Activation; pH 8, 25 °C; concentration(Phosphate) 0.005 M, concentration(D-Fructose 1,6-bisphosphate) 1e-05 M, concentration(Fructose 2,6-bisphosphate) 0 to 9e-06 M, Activation constant(Fructose 2,6-bisphosphate) 1.5e-07 M
Solanum tuberosum: diphosphate---fructose-6-phosphate 1-phosphotransferase (EC 2.7.1.90), PFP-ALPHA (P21342), PFP-BETA (P21343), PFP-ALPHA (P21342). Source: Fluorescence study of ligand binding to potato tuber pyrophosphate-dependent phosphofructokinase: evidence for competitive binding between fructose-1,6-bisphosphate and fructose-2,6-bisphosphate (PMID 12745260).
  - forward direction; activated by beta-D-Fructose 2,6-bisphosphate; rate law Michaelis-Menten; pH 7.7, 25 °C; concentration(Diphosphate) 0 to 0.0005 M, concentration(beta-D-Fructose 2,6-bisphosphate) 2e-06 M, Vmax 0.0005033 katal g^-1, Km(Diphosphate) 9.5e-06 M, concentration(D-Fructose 6-phosphate) 0.01 M
  - reverse direction; activated by beta-D-Fructose 2,6-bisphosphate; rate law Michaelis-Menten; pH 6.8, 25 °C; Vmax 0.0001533 katal g^-1, Km(Phosphate) 0.00038 M, concentration(Phosphate) 0 to 0.004 M, concentration(beta-D-Fructose 2,6-bisphosphate) 2e-06 M, concentration(D-Fructose 1,6-bisphosphate) 0.001 M
  - reverse direction; rate law Michaelis-Menten; pH 7.7, 25 °C; Km(Phosphate) 0.00045 M, concentration(D-Fructose 1,6-bisphosphate) 0.001 M, Vmax 0.000215 katal g^-1, concentration(Phosphate) 0 to 0.004 M
  - forward direction; rate law Michaelis-Menten; pH 6.8, 25 °C; concentration(Diphosphate) 0.0005 M, Vmax 2.167e-05 katal g^-1, Km(D-Fructose 6-phosphate) 0.0053 M, concentration(D-Fructose 6-phosphate) 0 to 0.01 M
  - forward direction; activated by beta-D-Fructose 2,6-bisphosphate; rate law Michaelis-Menten; pH 6.8, 25 °C; Vmax 0.0002367 katal g^-1, concentration(D-Fructose 6-phosphate) 0.01 M, concentration(Diphosphate) 0 to 0.0005 M, Km(Diphosphate) 1.16e-05 M, concentration(beta-D-Fructose 2,6-bisphosphate) 2e-06 M
  - reverse direction; rate law Michaelis-Menten; pH 6.8, 25 °C; concentration(D-Fructose 1,6-bisphosphate) 0 to 0.001 M, concentration(Phosphate) 0.004 M, Vmax 0.0001017 katal g^-1, Km(D-Fructose 1,6-bisphosphate) 0.000354 M
  - reverse direction; rate law Michaelis-Menten; pH 7.7, 25 °C; Vmax 0.000215 katal g^-1, Km(D-Fructose 1,6-bisphosphate) 6.35e-05 M, concentration(Phosphate) 0.004 M, concentration(D-Fructose 1,6-bisphosphate) 0 to 0.001 M
Solanum tuberosum: diphosphate---fructose-6-phosphate 1-phosphotransferase (EC 2.7.1.90), PFP-ALPHA (P21342), PFP-BETA (P21343), PFP-BETA (P21343). Source: Fluorescence study of ligand binding to potato tuber pyrophosphate-dependent phosphofructokinase: evidence for competitive binding between fructose-1,6-bisphosphate and fructose-2,6-bisphosphate (PMID 12745260).
  - forward direction; rate law Michaelis-Menten; pH 6.8, 25 °C; concentration(D-Fructose 6-phosphate) 0.01 M, Km(Diphosphate) 8.23e-05 M, concentration(Diphosphate) 0 to 0.0005 M, Vmax 2.167e-05 katal g^-1
  - forward direction; activated by beta-D-Fructose 2,6-bisphosphate; rate law Michaelis-Menten; pH 6.8, 25 °C; Km(D-Fructose 6-phosphate) 9.4e-05 M, Vmax 0.0002367 katal g^-1, concentration(Diphosphate) 0.0005 M, concentration(D-Fructose 6-phosphate) 0 to 0.01 M, concentration(beta-D-Fructose 2,6-bisphosphate) 2e-06 M
  - forward direction; rate law Michaelis-Menten; pH 7.7, 25 °C; Vmax 0.00015 katal g^-1, concentration(D-Fructose 6-phosphate) 0.01 M, Km(Diphosphate) 8.21e-05 M, concentration(Diphosphate) 0 to 0.0005 M
  - reverse direction; rate law Michaelis-Menten; pH 6.8, 25 °C; concentration(D-Fructose 1,6-bisphosphate) 0.001 M, concentration(Phosphate) 0 to 0.004 M, Km(Phosphate) 0.00026 M, Vmax 0.0001017 katal g^-1
  - reverse direction; activated by beta-D-Fructose 2,6-bisphosphate; rate law Michaelis-Menten; pH 7.7, 25 °C; Km(Phosphate) 0.00057 M, concentration(D-Fructose 1,6-bisphosphate) 0.001 M, concentration(beta-D-Fructose 2,6-bisphosphate) 2e-06 M, concentration(Phosphate) 0 to 0.004 M, Vmax 0.0002567 katal g^-1
  - forward direction; rate law Michaelis-Menten; pH 7.7, 25 °C; concentration(Diphosphate) 0.0005 M, Km(D-Fructose 6-phosphate) 0.0134 M, concentration(D-Fructose 6-phosphate) 0 to 0.01 M, Vmax 0.00015 katal g^-1
  - forward direction; activated by beta-D-Fructose 2,6-bisphosphate; rate law Michaelis-Menten; pH 7.7, 25 °C; Vmax 0.0005033 katal g^-1, concentration(beta-D-Fructose 2,6-bisphosphate) 2e-06 M, Km(D-Fructose 6-phosphate) 7.9e-05 M, concentration(D-Fructose 6-phosphate) 0 to 0.01 M, concentration(Diphosphate) 0.0005 M
  - reverse direction; activated by beta-D-Fructose 2,6-bisphosphate; rate law Michaelis-Menten; pH 6.8, 25 °C; concentration(D-Fructose 1,6-bisphosphate) 0 to 0.001 M, Km(D-Fructose 1,6-bisphosphate) 6.66e-05 M, Vmax 0.0001533 katal g^-1, concentration(beta-D-Fructose 2,6-bisphosphate) 2e-06 M, concentration(Phosphate) 0.004 M
  - reverse direction; activated by beta-D-Fructose 2,6-bisphosphate; rate law Michaelis-Menten; pH 7.7, 25 °C; Km(D-Fructose 1,6-bisphosphate) 7.35e-05 M, concentration(Phosphate) 0.004 M, concentration(D-Fructose 1,6-bisphosphate) 0 to 0.001 M, concentration(beta-D-Fructose 2,6-bisphosphate) 2e-06 M, Vmax 0.0002567 katal g^-1
Spinacia oleracea: diphosphate---fructose-6-phosphate 1-phosphotransferase (EC 2.7.1.90). Source: A special fructose bisphosphate functions as a cytoplasmic regulatory metabolite in green leaves (PMID 16593209).
  - forward direction; tissue leaf; activated by Fructose 2,6-bisphosphate; cofactor Mg2+; rate law Michaelis-Menten; pH 7.3; concentration(D-Fructose 6-phosphate) 0.001 M, concentration(unknown compound) 0.025 mg/ml, concentration(Fructose 2,6-bisphosphate) 0 to 1e-07 M, Km(Fructose 2,6-bisphosphate) 1.2e-08 M, concentration(Phosphate) 0.0005 M, concentration(Mg2+) 0.005 M
  - forward direction; tissue leaf; cofactor Mg2+
  - forward direction; tissue leaf; activated by Fructose 2,6-bisphosphate; cofactor Mg2+; rate law Michaelis-Menten; pH 7.3; concentration(D-Fructose 6-phosphate) 0 to 0.004 M, Km(D-Fructose 6-phosphate) 5e-05 M, concentration(Diphosphate) 0.0002 M, concentration(Fructose 2,6-bisphosphate) 1e-06 M, concentration(Mg2+) 0.005 M
Spirochaeta thermophila: diphosphate---fructose-6-phosphate 1-phosphotransferase (EC 2.7.1.90), pfp (Q9EZ02). Source: Phosphofructokinase activities within the order spirochaetales and the characterisation of the pyrophosphate-dependent phosphofructokinase from spirochaeta thermophila (PMID 10591850).
  - forward direction; cofactor Mg2+; rate law Michaelis-Menten; pH 6, 50 °C; concentration(Mg2+) 0.0035 M, concentration(D-Fructose 6-phosphate) 0.005 M, concentration(Diphosphate) 0 to 0.001 M, Km(Diphosphate) 0.00011 M, Vmax 0.00655 katal g^-1
  - forward direction; cofactor Mg2+; rate law Michaelis-Menten; pH 6, 50 °C; Vmax 0.0073 katal g^-1, concentration(Diphosphate) 0.001 M, Km(D-Fructose 6-phosphate) 0.00024 M, concentration(D-Fructose 6-phosphate) 0 to 0.005 M
  - reverse direction; cofactor Mg2+; rate law Michaelis-Menten; pH 7, 50 °C; concentration(D-Fructose 1,6-bisphosphate) 0.005 M, concentration(Phosphate) 0 to 0.01 M, Km(Phosphate) 0.0004 M, concentration(Mg2+) 0.005 M, Vmax 0.003217 katal g^-1
  - reverse direction; cofactor Mg2+; rate law Michaelis-Menten; pH 7, 50 °C; concentration(Mg2+) 0.005 M, Vmax 0.003983 katal g^-1, Km(D-Fructose 1,6-bisphosphate) 3.8e-05 M, concentration(D-Fructose 1,6-bisphosphate) 0 to 0.005 M, concentration(Phosphate) 0.01 M
Thermotoga maritima: diphosphate---fructose-6-phosphate 1-phosphotransferase (EC 2.7.1.90). Source: Thermotoga maritima phosphofructokinases: expression and characterization of two unique enzymes (PMID 11133978).
  - forward direction; recombinant; pH 5.8, 50 °C; Vmax 0.003383 katal g^-1, Vmax/Km(D-Fructose 6-phosphate) 50 katal M^-1 g^-1, concentration(D-Fructose 6-phosphate) 0.003 M, concentration(Diphosphate) 0.001 M, Km(D-Fructose 6-phosphate) 6.7e-05 M
Triticum aestivum: diphosphate---fructose-6-phosphate 1-phosphotransferase (EC 2.7.1.90). Source: Properties of Pyrophosphate:Fructose-6-Phosphate Phosphotransferase from Endosperm of Developing Wheat (Triticum aestivum L.) Grains (PMID 16667036).
  - forward direction; tissue endosperm; activated by D-Fructose 2,6-bisphosphate; cofactor Mg2+; rate law Hyperbolic; pH 7.5, 25 °C; Km(Mg2+) 0.000181 M, concentration(D-Fructose 2,6-bisphosphate) 1e-06 M, concentration(D-Fructose 6-phosphate) 0.005 M, concentration(Diphosphate) 0.0002 M
  - forward direction; tissue endosperm; activated by D-Fructose 2,6-bisphosphate; cofactor Mg2+; rate law Sequential; pH 7.5, 25 °C; concentration(D-Fructose 6-phosphate) 0.0005 to 0.005 M, concentration(Diphosphate) 0.0001 to 0.001 M, concentration(Mg2+) 0.001 M, concentration(D-Fructose 2,6-bisphosphate) 1e-06 M, Km(Diphosphate) 3.1e-05 M, Km(D-Fructose 6-phosphate) 0.000322 M
  - reverse direction; tissue endosperm; cofactor Mg2+; rate law Sequential; pH 7.5, 25 °C; Km(D-Fructose 1,6-bisphosphate) 0.000139 M, Km(Phosphate) 0.000129 M, concentration(D-Fructose 1,6-bisphosphate) 0.0005 M, concentration(Phosphate) 0.005 M, concentration(Mg2+) 0.005 M
  - forward direction; tissue endosperm; activated by D-Fructose 2,6-bisphosphate; cofactor Mg2+; rate law Mixed product inhibition; pH 7.5, 25 °C; Ki(Phosphate) 0.00078 M, concentration(D-Fructose 2,6-bisphosphate) 1e-06 M, concentration(Phosphate) 0 to 0.002 M, concentration(Diphosphate) 0.001 M, concentration(Mg2+) 0.001 M, concentration(D-Fructose 6-phosphate) 0.0001 to 0.0085 M
  - forward direction; tissue endosperm; activated by D-Fructose 2,6-bisphosphate; cofactor Mg2+; rate law Mixed product inhibition; pH 7.5, 25 °C; concentration(Mg2+) 0.001 M, Ki(Phosphate) 0.0012 M, concentration(D-Fructose 6-phosphate) 0.005 M, concentration(D-Fructose 2,6-bisphosphate) 1e-06 M, concentration(Phosphate) 0 to 0.002 M, concentration(Diphosphate) 2.5e-05 to 0.0002 M
Triticum aestivum: diphosphate---fructose-6-phosphate 1-phosphotransferase (EC 2.7.1.90), PFK (Q8H215). Source: Multiple forms of pyrophosphate:D-fructose-6-phosphate 1-phosphotransferase from wheat seedlings. Regulation by fructose 2,6-bisphosphate (PMID 6325419).
  - forward direction; tissue seedling; pH 7.5, 22 °C; Km(Diphosphate) 1e-05 M, concentration(D-Fructose 6-phosphate) 0.001 M, concentration(Diphosphate) 0 to 0.0005 M
  - forward direction; tissue seedling; pH 7.5, 22 °C; concentration(Diphosphate) 0.0005 M, Km(D-Fructose 6-phosphate) 0.004 M, concentration(D-Fructose 6-phosphate) 0 to 0.001 M
  - forward direction; tissue seedling; pH 7.5, 22 °C; concentration(D-Fructose 6-phosphate) 0 to 0.001 M, Km(D-Fructose 6-phosphate) 0.004 M, concentration(Diphosphate) 0.0005 M
  - forward direction; tissue seedling; activated by Fructose 2,6-bisphosphate; rate law Activation; pH 7.5, 22 °C; Km(D-Fructose 6-phosphate) 0.00015 M, concentration(Diphosphate) 0.0005 M, concentration(D-Fructose 6-phosphate) 0 to 0.001 M
  - forward direction; tissue seedling; activated by Fructose 2,6-bisphosphate; rate law Activation; pH 7.5, 22 °C; concentration(Diphosphate) 0.0005 M, concentration(D-Fructose 6-phosphate) 0 to 0.001 M, Km(D-Fructose 6-phosphate) 0.00015 M
  - forward direction; tissue seedling; activated by Fructose 2,6-bisphosphate; rate law Michaelis-Menten; pH 7.5, 22 °C; concentration(D-Fructose 6-phosphate) 0.001 M, Km(Fructose 2,6-bisphosphate) 7e-09 M, concentration(Fructose 2,6-bisphosphate) 0 to 1e-06 M, concentration(Diphosphate) 0.0005 M, concentration(unknown compound) 6.667e-08 katal l^-1
  - forward direction; tissue seedling; activated by Fructose 2,6-bisphosphate; rate law Michaelis-Menten; pH 7.5, 22 °C; Km(Fructose 2,6-bisphosphate) 2.6e-08 M, concentration(Diphosphate) 0.0005 M, concentration(unknown compound) 6.667e-08 katal l^-1, concentration(D-Fructose 6-phosphate) 0.001 M, concentration(Fructose 2,6-bisphosphate) 0 to 1e-06 M